Organism: Bacillus subtilis 168
Source: SubtiWiki functional category

Genes and their functions:
- ftsE (BSU_35260): control of cell wall synthesis
   product: ABC transporter (ATP-binding protein)
   reaction: necessary for the autolysin activity of cwlO [PMID 23855774]
   localization: membrane associated (via ftsX) [PMID 18573177]
- ftsX (BSU_35250): control of cell wall synthesis
   product: ABC transporter (membrane protein)
   reaction: necessary for the autolysin activity of cwlO [PMID 23855774]
   localization: cell membrane [PMID 23869552]
- kapD (BSU_31470): regulation of sporulation initiation
   product: 3'-exoribonuclease, inhibitor of the kinA pathway to sporulation
   reaction: RNA degradation, e.g. the sigK mRNA [PMID 39817517]
   localization: assembles onto the surface of the developing spore [PMID 39817517]; cytoplasm (Homogeneous) [PMID 16479537]
- kipR (BSU_04100): regulation of sporulation initiation
   product: transcriptional regulator
- lrpA (BSU_05050): repression of glyA transcription and kinB-dependent sporulation
   product: transcription regulator (Lrp family)
- lrpB (BSU_05060): repression of glyA transcription and kinB-dependent sporulation
   product: transcription regulator (Lrp family)
- obg (BSU_27920): ribosome assembly, may be required to stimulate activity
   product: GTP-binding protein
   EC: 3.6.5.-
   reaction: binds and hydrolyzes GTP and readily exchanges GDP for GTP [PMID 39241998]; binds to the premature 50S ribosomal subunit and facilitates recruitment of rproteins and rRNA processing to form the mature 50S subunit [PMID 39241998]; binds GDP [PMID 39241998]; binds ppGpp [PMID 39241998]; binds GTP + Mg(2+) [PMID 39241998]
   localization: cytoplasm, throughout the cell [PMID 36406443]
- oppA (BSU_11430): initiation of sporulation, competence development
   product: oligopeptide ABC transporter (binding protein)
   reaction: required for the uptake of quorum sensing peptides such as phrH [PMID 21908671]
   modification: phosphorylation on (Tyr-301 OR Tyr-303) AND Thr-470 [PMID 17218307]
   localization: attached to the cell membrane (via oppB-oppC) [PMID 10092453]; at the outer side of the cell: extracellular (signal peptide) [PMID 18957862],  lipid modification as retention signal [PMID 18763711]
- oppB (BSU_11440): initiation of sporulation, competence development
   product: oligopeptide ABC transporter (permease)
   reaction: required for the uptake of quorum sensing peptides such as phrH [PMID 21908671]
   localization: cell membrane [PMID 10092453, 18763711]
- oppC (BSU_11450): initiation of sporulation, competence development
   product: oligopeptide ABC transporter (permease)
   reaction: required for the uptake of quorum sensing peptides such as phrH [PMID 21908671]
   localization: cell membrane [PMID 10092453]
- oppD (BSU_11460): initiation of sporulation, competence development
   product: oligopeptide ABC transporter (ATP-binding protein)
   reaction: required for the uptake of quorum sensing peptides such as phrH [PMID 21908671]
   localization: attached to the cell membrane (via oppB-oppC) [PMID 10092453]
- oppF (BSU_11470): initiation of sporulation, competence development
   product: oligopeptide ABC transporter (ATP-binding protein)
   reaction: required for the uptake of quorum sensing peptides such as phrH [PMID 21908671]
   localization: attached to the cell membrane (via oppB-oppC) [PMID 10092453]
- pepF (BSU_11540): protein degradation
   product: oligoendopeptidase
- phrH (BSU_06839): control of sporulation initiation
   product: secreted regulator of the activity of phosphatase rapH
   localization: secreted as hexapeptide TDRNTT [PMID 21908671], uptake by the (oppD-oppF)-(oppB-oppC)-oppA ABC transporter [PMID 21908671]
- rghR (BSU_33660): regulation of sporulation initiation
   product: transcriptional repressor (Xre family)
- ricT (BSU_00320): control of RNase Y activity, see Targets of the Y complex
   product: subunit of the regulatory iron-sulfur containing ricA-ricF-ricT complex
   reaction: the ricA-ricF-ricT complex acts as specificity factor for RNase Y-dependent processing of polycistronic mRNAs, see Targets of the Y complex [PMID 29794222]; the ricA-ricF-ricT complex stimulates spo0A phosphorylation in the phosphorelay [PMID 27501195]
   cofactors: two 4Fe-4S clusters (fully co-ordinates one cluster and contributes to the co-ordination of the second (with ricA and ricF)) [PMID 31530674, 28295778]
   localization: cytoplasm [PMID 35326384, 27501195]; cell membrane [PMID 35326384]; cell periphery, depending on RNase Y [PMID 29794222]
- spo0A (BSU_24220): initiation of sporulation
   product: phosphorelay response regulator
   reaction: activation of gene expression at the onset of sporulation (Spo0A regulon); coordination between DNA replication and initiation of sporulation by binding to sites close to the oriC (this limits re-initiation of replication) [PMID 23301687]; required for biofilm formation [PMID 11886552]; required for sliding [PMID 26152584]
   effectors: the phosphorylation state affects DNA binding activity; interaction with mecA inhibits the transcriptional activity of spo0AP [PMID 21435029]; transcription activation by spo0A-P is inhibited by interaction with mecA (in complex with clpC) [PMID 29446505]
   modification: receives phosphorylation from spo0B, dephosphorylation by spo0E, direct phosphorylation by kinC upon potassium leakage [PMID 19114652]; phosphorylation is enhanced in a rho mutant [PMID 28723971]
- yisP (BSU_10810): control of kinC activity
   product: farnesyl diphosphate phosphatase
   reaction: farnesyl diphosphate -→ farnesol [PMID 25308276]
   cofactors: NADH [PMID 20713508]
- kinA (BSU_13990): initiation of sporulation
   product: two-component sensor kinase
   reaction: autophosphorylation, phosphorylation of spo0F; mainly active in the older, inner regions of a colony (with kinB) [PMID 21097618]; ATP + protein L-histidine => ADP + protein N-phospho-L-histidine (according to UniProt)
   effectors: interaction with pxpB or sda inhibits autophosphorylation of kinA [PMID 9334321, 15023339]; autophosphorylation is inhibited by sivA and bslA [PMID 23335417]; activated by interaction with NAD(+) that indicated poor respiratory activity of the cell [PMID 23599347], this has been falsified [PMID 28449380]
   modification: autophosphorylation on a His residue
   localization: cytoplasm
- kinB (BSU_31450): initiation of sporulation
   product: two-component sensor kinase
   reaction: autophosphorylation, phosphorylation of spo0F; mainly active in the older, inner regions of a colony (with kinA) [PMID 21097618]; senses potassium level in the medium during initiation of sliding [PMID 26152584]; senses changes in respiratory activity [PMID 23599347]; senses nutrient starvation in MM medium to initiate sporulation [PMID 29314743]; ATP + protein L-histidine => ADP + protein N-phospho-L-histidine (according to UniProt)
   effectors: activity is triggered at low respiratory activity, this depends on a functional interaction with the respiration apparatus [PMID 23599347]
   modification: autophosphorylation on a His residue
   localization: cell membrane (integral membrane protein) [PMID 23599347]
- kinC (BSU_14490): initiation of sporulation
   product: two-component sensor kinase
   reaction: autophosphorylation, phosphorylation and dephosphorylation of spo0F as part of the phosphorelay [PMID 35012345]; direct phosphorylation of spo0A [PMID 19114652]; mainly active in the younger, outer regions of a colony (with kinD) [PMID 21097618]; phosphorylates spo0A in response to the presence of surfactin [PMID 22882210], this has been refuted [PMID 25701730]; required for initiation of sliding together with kinB [PMID 26152584]
   effectors: activity is triggered by potassium leakage [PMID 19114652], this has been refuted [PMID 25701730]; activity is triggered by polyisoprenoid lipids formed by yisP [PMID 20713508]; activity is stimulated by the interaction with floT [PMID 26297017]
   modification: autophosphorylation on a His residue
   localization: cell membrane (Heterogeneous) [PMID 16479537]; co-localizes with floT in discrete foci in the membrane [PMID 20713508]; the localization of kinC in membrane microdomains depends on floA and floT [PMID 22882210], this has been refuted [PMID 25701730]
- kinD (BSU_13660): initiation of sporulation
   product: two-component sensor kinase
   reaction: autophosphorylation, phosphorylation of spo0F, regulates the onset of sporulation by inhibiting the activity of spo0A until matrix, or a component therein, is sensed PubMed; dual role as a phosphatase or a kinase, activity is linked to the presence of extracellular matrix in the biofilms [PMID 20689749]; mainly active in the younger, outer regions of a colony (with kinC) [PMID 21097618]; ATP + protein L-histidine => ADP + protein N-phospho-L-histidine (according to UniProt)
   effectors: activity is stimulated by direct or indirect interaction with med [PMID 21622736]; may respond to the presence of extracellular glycerol bioRxiv; L-malate seems to trigger KinD activity [PMID 22716461], but this effect may be indirect due to the excretion of pyruvate that directly binds the extracytoplasmic sensing domain of KinD [PMID 23436677]; kinase activity is triggered and phosphatase activity is decreased by increased osmotic pressure [PMID 22882172]; activity is triggered in the presence of glycerol + manganese [PMID 23564171]
   modification: autophosphorylation on a His residue
   localization: cell membrane (according to UniProt)
- kinE (BSU_13530): initiation of sporulation
   product: two-component sensor kinase
   reaction: autophosphorylation, phosphorylation of spo0F; ATP + protein L-histidine => ADP + protein N-phospho-L-histidine (according to UniProt)
   modification: autophosphorylation on a His residue
- bslA (BSU_31080): biofilm formation, control of entry into sporulation via the phosphorelay
   product: biofilm surface layer, inhibitor of kinA autophosphorylation
   reaction: inhibits kinA autophophorylation [PMID 23335417]; contributes to the surface stiffness and increases the surface roughness of NCIB 3610 bioflms [PMID 26873313]
   localization: extracellular (signal peptide) [PMID 18957862]; biofilm matrix in an extracellular polysaccharide-dependent manner [PMID 22571672]; forms a layer on the biofilm surface [PMID 22571672]
- kapB (BSU_31460): control of sporulation initiation
   product: activator of kinB in the initiation of sporulation
   localization: cell membrane (according to UniProt)
- kbaA (BSU_01560): control of sporulation initiation
   product: effector of KinB activity
   localization: cell membrane (according to UniProt)
- pxpB (BSU_04080): detoxification of 5-oxoproline, control of the phosphorelay, initiation of sporulation
   product: subunit of 5-oxoprolinase, inhibitor of kinA
   reaction: 5-oxoproline + ATP => glutamate + ADP + Pi [PMID 28830929]
   effectors: binding of pxpC prevents pxpB from binding to kinA [PMID 9334321]
   kinetics: Km (5-oxoproline): 39 M [PMID 28830929]
- pxpC (BSU_04090): detoxification of 5-oxoproline, control of the phosphorelay, initiation of sporulation
   product: subunit of 5-oxoprolinase, antagonist of KipI
   reaction: 5-oxoproline + ATP => glutamate + ADP + Pi [PMID 28830929]
   kinetics: Km (5-oxoproline): 39 M [PMID 28830929]
- sda (BSU_25690): mediates a developmental checkpoint coupling initiation of Sporulation (phosphorylation of spo0A)to the function of replication initiation proteins
   product: developmental checkpoint protein
   reaction: Sda is a checkpoint protein that is upregulated in response to replication stress [PMID 11207367]; Sda inhibits the autokinase activity of kinA (and likely kinB as well). This in its turn results in reduced levels of Spo0A~P]]. Thus, replication stressed cells will not initiate sporulation.
- sivA (BSU_37800): control of entry into sporulation via the phosphorelay
   product: inhibitor of kinA autophosphorylation
   reaction: inhibits kinA autophophorylation [PMID 23335417]
   localization: membrane (according to Swiss-Prot); extracellular (signal peptide) [PMID 18957862]
- sivC (BSU_15960): control of entry into sporulation via the phosphorelay
   product: inhibitor of entry into sporulation
   reaction: inhibits kinB or kinC activity [PMID 23335417]
   localization: extracellular (signal peptide) [PMID 18957862]
- spo0B (BSU_27930): initiation of sporulation
   product: sporulation initiation phosphotransferase
- spo0F (BSU_37130): initiation of sporulation
   product: phosphotransferase of the sporulation initiation phosphorelay
   modification: phosphorylated on an Asp residue by kinA, kinB, kinC, kinD, or kinE; dephosphorylated by rapA, rapB, rapE, or rapH [PMID 17581123]
   localization: cytoplasm (according to Swiss-Prot)
- spo0A (BSU_24220): initiation of sporulation
   product: phosphorelay response regulator
   reaction: activation of gene expression at the onset of sporulation (Spo0A regulon); coordination between DNA replication and initiation of sporulation by binding to sites close to the oriC (this limits re-initiation of replication) [PMID 23301687]; required for biofilm formation [PMID 11886552]; required for sliding [PMID 26152584]
   effectors: the phosphorylation state affects DNA binding activity; interaction with mecA inhibits the transcriptional activity of spo0AP [PMID 21435029]; transcription activation by spo0A-P is inhibited by interaction with mecA (in complex with clpC) [PMID 29446505]
   modification: receives phosphorylation from spo0B, dephosphorylation by spo0E, direct phosphorylation by kinC upon potassium leakage [PMID 19114652]; phosphorylation is enhanced in a rho mutant [PMID 28723971]
- rapA (BSU_12430): control of sporulation initiation
   product: response regulator aspartate phosphatase
- rapB (BSU_36690): control of sporulation initiation
   product: response regulator aspartate phosphatase
- rapE (BSU_25830): control of sporulation initiation
   product: response regulator aspartate phosphatase
- rapH (BSU_06830): control of sporulation initiation and comA activity
   product: response regulator aspartate phosphatase
   reaction: binds to and thereby inhibits comA activity [PMID 17581123]; RapH dephosphorylates spo0F-P and thereby controls the phosphorelay [PMID 17581123]; in addition to dephosphorylating spo0F, RapH can antagonize sporulation by sterically blocking phosphoryl transfer to and from spo0F  [PMID 21346797]
   effectors: interaction with phrH inhibits dephosphorylation of spo0F and sequestration of comA by rapH [PMID 21908671]
- spo0E (BSU_13640): initiation of sporulation
   product: spo0A-P phosphatase
- yisI (BSU_10730): control of sporulation initiation
   product: spo0A-P phosphatase
- ynzD (BSU_17920): control of sporulation initiation
   product: Spo0A-P phosphatase
- phrA (BSU_12440): control of sporulation initiation
   product: phosphatase (rapA) inhibitor
- phrE (BSU_25840): control of sporulation initiation
   product: phosphatase (RapE) regulator
- phrH (BSU_06839): control of sporulation initiation
   product: secreted regulator of the activity of phosphatase rapH
   localization: secreted as hexapeptide TDRNTT [PMID 21908671], uptake by the (oppD-oppF)-(oppB-oppC)-oppA ABC transporter [PMID 21908671]
- ricA (BSU_17020): control of RNase Y activity, see Targets of the Y complex
   product: subunit of the regulatory iron-sulfur containing ricA-ricF-ricT complex
   reaction: the ricA-ricF-ricT complex acts as specificity factor for RNase Y-dependent processing of polycistronic mRNAs, see Targets of the Y complex [PMID 29794222]; the ricA-ricF-ricT complex stimulates spo0A phosphorylation in the phosphorelay [PMID 27501195]
   cofactors: one 4Fe-4S cluster (contributes to the co-ordination of the cluster (with ricF and ricT)) [PMID 31530674]
   localization: cytoplasm [PMID 35326384, 27501195]
- ricF (BSU_14990): control of RNase Y activity, see Targets of the Y complex
   product: subunit of the regulatory iron-sulfur containing ricA-ricF-ricT complex
   reaction: the ricA-ricF-ricT complex acts as specificity factor for RNase Y-dependent processing of polycistronic mRNAs, see Targets of the Y complex [PMID 29794222]; the ricA-ricF-ricT complex stimulates spo0A phosphorylation in the phosphorelay [PMID 27501195]
   cofactors: one 4Fe-4S cluster (contributes to the co-ordination of the cluster (with ricA and ricT)) [PMID 31530674]
   localization: cytoplasm [PMID 35326384, 27501195]
- ricT (BSU_00320): control of RNase Y activity, see Targets of the Y complex
   product: subunit of the regulatory iron-sulfur containing ricA-ricF-ricT complex
   reaction: the ricA-ricF-ricT complex acts as specificity factor for RNase Y-dependent processing of polycistronic mRNAs, see Targets of the Y complex [PMID 29794222]; the ricA-ricF-ricT complex stimulates spo0A phosphorylation in the phosphorelay [PMID 27501195]
   cofactors: two 4Fe-4S clusters (fully co-ordinates one cluster and contributes to the co-ordination of the second (with ricA and ricF)) [PMID 31530674, 28295778]
   localization: cytoplasm [PMID 35326384, 27501195]; cell membrane [PMID 35326384]; cell periphery, depending on RNase Y [PMID 29794222]

The category is: phosphorelay

Parent categories: Information processing > Regulation of gene expression

Sub-categories: Proteins controlling the activity of the kinases; Phosphatases controlling the phosphorelay; The kinases; Other protein controlling the activity of the phosphorelay
